Organism: Homo sapiens

Receptors in cell-cell communication lists:
- ACVR1B (Activin receptor type-1B): listed by CellTalkDB, Cellinker (via LIANA), LIANA consensus, LRdb, NicheNet v1, NicheNet v2, Qiao 2014, Ramilowski 2015, connectomeDB2020, iTALK; secreted ligand; literature supported; predicted; growth factor; PMID 11909953
- ACVR1C (Activin receptor type-1C): listed by CellTalkDB, Cellinker (via LIANA), LIANA consensus, LRdb, NicheNet v1, NicheNet v2, Qiao 2014, Ramilowski 2015, iTALK; literature supported; predicted; growth factor; PMID 11485994
- ACVR2A (Activin receptor type-2A): listed by CellTalkDB, Cellinker (via LIANA), LIANA consensus, LRdb, NicheNet v1, NicheNet v2, Ramilowski 2015, connectomeDB2020, iTALK; secreted ligand; literature supported; growth factor; PMID 12682303
- ACVR2B (Activin receptor type-2B): listed by CellTalkDB, LIANA consensus, LRdb, NicheNet v1, NicheNet v2, Ramilowski 2015, iTALK; putative; predicted; growth factor; PMID 19035567
- GPC1 (Glypican-1): listed by CellTalkDB, LIANA consensus, LRdb, NicheNet v1, NicheNet v2, Ramilowski 2015, iTALK; putative; predicted; growth factor; PMID 12649175
- EGFR (Epidermal growth factor receptor): listed by Kirouac 2010 (via LIANA), Qiao 2014
- SMAD3 (SMAD family member 3): listed by CellTalkDB, LRdb; PMID 32196115
- LRP5 (Low-density lipoprotein receptor-related protein 5): listed by NicheNet v2
- LRP6 (Low-density lipoprotein receptor-related protein 6): listed by NicheNet v2

Ligand: TDGF1